A KEGG ortholog group

[Pathways]
Bacterial invasion of epithelial cells (map05100)
Shigellosis (map05131)

[Networks]
Shigella (nt06182)
Shigella IpgB1 to ITGA/B-RHOG-RAC signaling pathway (N00952)
Shigella IpgB1 to ITGA/B-FAK-RAC signaling pathway (N01069)
Shigella IpgB1 to ITGA/B-FAK-CDC42 signaling pathway (N01071)

Name of this ortholog: protein IpgB1
KEGG ortholog K13742
Symbol: ipgB1

[References]
Hachani A et al. IpgB1 and IpgB2, two homologous effectors secreted via the Mxi-Spa type III secretion apparatus, cooperate to mediate polarized cell invasion and inflammatory potential of Shigella flexenri. Microbes Infect 10:260-8 (2008) doi:10.1016/j.micinf.2007.11.011
Buchrieser C et al. The virulence plasmid pWR100 and the repertoire of proteins secreted by the type III secretion apparatus of Shigella flexneri. Mol Microbiol 38:760-71 (2000) doi:10.1046/j.1365-2958.2000.02179.x
